Organism: Homo sapiens

Regulation collected from pathway and interaction resources:
LIF (Leukemia inhibitory factor) activates [this gene product] [ACSN, CellCall, CellTalkDB, DIP, DLRP, DOMINO, EMBRACE, Fantom5, Guide2Pharma, HINT, HPMR, HPRD, Kirouac2010, Ramilowski2015, SIGNOR, SPIKE, STRING, Wang, connectomeDB2020, iTALK; PMID 12601009, 16051226, 9716487, 8662595, 8999038, 9852103, 36930708, 24710148, 9143707, 10428964, 11306493, 19833085, 21840487, 22595692, 23331499, 24857661, 26192618, 7512720, 7521688]
CNTF (Ciliary neurotrophic factor) activates [this gene product] [CellCall, CellTalkDB, DIP, DLRP, DOMINO, EMBRACE, Fantom5, Guide2Pharma, HINT, HPMR, HPRD, IntAct, Lit-BM-17, Ramilowski2015, SIGNOR, SPIKE, STRING, Wang, connectomeDB2020, iTALK; PMID 12643274, 16051226, 10207005, 18775332, 36930708, 10966616, 16]
MAPK3 (Mitogen-activated protein kinase 3) inhibits [this gene product] [HPRD, PhosphoNetworks, PhosphoSite, SIGNOR, iPTMnet, phosphoELM; PMID 7777512, 18624908, 22306348, 28122243, 30851421]
OSM (Oncostatin-M) activates [this gene product] [CellCall, CellTalkDB, DIP, DLRP, DOMINO, EMBRACE, Fantom5, Guide2Pharma, HINT, HPMR, HPRD, Ramilowski2015, SIGNOR, SPIKE, STRING, UniProt, Wang, connectomeDB2020, iTALK; PMID 10854424, 1536831, 1542794, 16051226, 8999038]
CTF1 (Cardiotrophin-1) activates [this gene product] [CellCall, CellTalkDB, DLRP, EMBRACE, Fantom5, Guide2Pharma, HPRD, Ramilowski2015, SIGNOR, STRING, SignaLink3, Wang, connectomeDB2020, iTALK; PMID 11834704, 23331499, 9030543]
CLCF1 (Cardiotrophin-like cytokine factor 1) activates [this gene product] [CellTalkDB, EMBRACE, Fantom5, Guide2Pharma, HINT, HPMR, Ramilowski2015, Reactome, Wang, connectomeDB2020, iTALK; PMID 10966616, 36930708]
FAM3C (Protein FAM3C) activates [this gene product] [ICELLNET, SIGNOR, connectomeDB2020; PMID 30692635, 35680099]
MAPK1 (Mitogen-activated protein kinase 1) inhibits [this gene product] [HPRD, HPRD-phos, PhosphoNetworks, PhosphoPoint, PhosphoSite, SIGNOR, Sparser, iPTMnet, phosphoELM; PMID 7777512, 30851421]
MAPK10 (Mitogen-activated protein kinase 10) acts on [this gene product] [HPRD, NetworKIN, PhosphoSite, phosphoELM; PMID 17570479]
PTPN6 (Tyrosine-protein phosphatase non-receptor type 6) inhibits [this gene product] [HPRD, Wang; PMID 10800945]
SLC6A8 (Sodium- and chloride-dependent creatine transporter 1) acts on [this gene product] [Cellinker; PMID 26187859]
SOCS3 (Suppressor of cytokine signaling 3) inhibits [this gene product] [SPIKE, Wang; PMID 17312100]
Signalling regulators without a cited paper, each inhibits [this gene product]: CBL, CBLB, CBLC, SOCS1, SOCS2, SOCS4, SOCS5, SOCS7 [Wang]
Signalling regulators without a cited paper, each activates [this gene product]: CRLF1 [Guide2Pharma]; ZNF384 [Wang]
Signalling regulators without a cited paper, each acts on [this gene product]: MAPK15, MAPK4, MAPK6, MAPK7, MAPK8, MAPK9, NLK [HPRD, PhosphoSite, phosphoELM]
AR (Androgen receptor) induces transcription of [this gene product] [DoRothEA-A, DoRothEA-reviews, HTRIdb, DoRothEA confidence A; PMID 17721441, 20610535]
RUNX1 (Runt-related transcription factor 1) induces transcription of [this gene product] [Pavlidis2021; PMID 26060100]
hsa-miR-125a targets the mRNA of [this gene product] [miRTarBase; PMID 21788734, 25962054]
hsa-miR-203a-3p targets the mRNA of [this gene product] [miRTarBase; PMID 24247238]
hsa-miR-548ba targets the mRNA of [this gene product] [miRTarBase; PMID 32042028]
Phosphorylation at Ser1044 by MAPK1 [HPRD, KEA, PhosphoNetworks, PhosphoSite, SIGNOR, Sparser, phosphoELM; PMID 7777512, 30851421]; MAPK3 [HPRD, KEA, PhosphoNetworks, PhosphoSite, SIGNOR, phosphoELM; PMID 7777512]; MAPK10 [HPRD, KEA, PhosphoSite, phosphoELM; PMID 17570479]; MAPK6 [HPRD, PhosphoSite, phosphoELM]; MAPK4 [HPRD, PhosphoSite, phosphoELM]; MAPK7 [HPRD, PhosphoSite, phosphoELM]; MAPK15 [HPRD, PhosphoSite, phosphoELM]; MAPK8 [HPRD, PhosphoSite, phosphoELM]; MAPK9 [HPRD, PhosphoSite, phosphoELM]; NLK [HPRD, PhosphoSite, phosphoELM]
Binding partners, no direction known: CNTFR [BioGRID, HINT, HPRD, Wang; PMID 11943154, 12707266, 11285233]

Intercellular roles and location: adhesion, cell adhesion, cell surface, extracellular, intracellular, ligand, ligand regulator, plasma membrane, plasma membrane transmembrane, receptor, secreted, transmembrane, transmembrane predicted
SIGNOR pathways: IL6 Signaling; LIF in PDAC; iCAF signaling in PDAC
NetPath pathways: Oncostatin-M (OSM)
SignaLink pathways: JAK/STAT

Target: LIFR
Identifier: P42702
Protein name: Leukemia inhibitory factor receptor